SALL4
Type: protein
Organism: Homo sapiens
Identifier: Q9UJQ4
Protein name: Sal-like protein 4

Curated causal relations that act on it:
1. SOX2/POU5F1 (complex: SOX2, POU5F1) increases the expression of SALL4 by transcriptional regulation.
  Evidence (PMID 31583686): Both SOX2 and SOX17 are able to partner with OCT4 and, as a consequence, recognize and bind specific binding motifs.6, 7 In human and mouse ESCs, SOX2/OCT4 bind to canonical motifs (CTTTGTCATGCAAAT-like), which are composite SOX (CATTGTC-like) and OCT (ATGCAAAT-like) motifs This way SOX17 and SOX2 regulate a common set of pluripotency and GC-related genes (PRDM14, DPPA4, TDGF1, NANOG, LIN28A, TRIM71, OTX2, PIM2) (Fig. 6). Additionally, in TCam-2 cells SOX17 binds to compressed motifs or SOX motifs (not bound by SOX2 in ECs), thereby regulating the PGC specifiers PRDM1 and TFAP2C, the GC-related genes NANOS3 and BMP7 and the cancer-related genes MYC and IGF1 (Fig. 6). In 2102EP cells, SOX2 further binds canonical elements or SOX motifs (not bound by SOX17 in TCam-2), regulating additional pluripotency genes (GDF3, LEFTY2, SALL4, SOX2 and POU5F1) (Fig. 6).
2. STAT3 (Signal transducer and activator of transcription 3) increases the expression of SALL4 by transcriptional regulation (indirect).
  Evidence (PMID 19151334; Homo sapiens, MDA-MB-231 cell): We further tested the functional relationship between STAT3 and SALL4 using MDA-MB-231, a breast cell line carrying constitutive SALL4 expression and STAT3 activity. Down-regulation of the STAT3 activity using a dominant-negative construct resulted in a significant decrease in the expression of SALL4.
3. CRBN (Protein cereblon) destabilizes SALL4 by binding.
  Evidence (PMID 32071327; Homo sapiens): Thalidomide-induced teratogenicity is dependent on its binding to cereblon (CRBN), the substrate receptor of the Cul4A-DDB1-CRBN-RBX1 E3 ubiquitin ligase complex. Thalidomide binding to CRBN elicits subsequent ubiquitination and proteasomal degradation of CRBN neosubstrates including SALL4, a transcription factor of which polymorphisms phenocopy thalidomide-induced limb defects in humans.
4. CRBN (Protein cereblon) destabilizes SALL4 by ubiquitination.
  Evidence (PMID 32071327; Homo sapiens): Thalidomide-induced teratogenicity is dependent on its binding to cereblon (CRBN), the substrate receptor of the Cul4A-DDB1-CRBN-RBX1 E3 ubiquitin ligase complex. Thalidomide binding to CRBN elicits subsequent ubiquitination and proteasomal degradation of CRBN neosubstrates including SALL4, a transcription factor of which polymorphisms phenocopy thalidomide-induced limb defects in humans.